2-Chloro-5-methylmaleylacetate
KEGG compound C18305

Properties
  Formula: C7H7ClO5
  Exact mass: 205.9982
  Mol weight: 206.58

Reactions
  2-Chloro-5-methyl-cis-dienelactone + H2O <=> 2-Chloro-5-methylmaleylacetate (R09222, EC 3.1.1.45)
  2-Chloro-5-methylmaleylacetate + NADH + H+ <=> 5-Methylmaleylacetate + NAD+ + Hydrochloric acid (R09223, EC 1.3.1.32)

Pathways
  Toluene degradation (map00623)
  Microbial metabolism in diverse environments (map01120)

Cross-references
  PubChem: 103061487
  ChEBI: 81656
